Klra2 (MGI:MGI:101906)
GO-CAM causal activity model. Organism: Mus musculus.

Other statements:
- Klra2 (located in plasma membrane) [PMID 11290784]